The Interplay of Alpha-Synuclein and Sphingolipid Signaling in Parkinson’s Disease
Recent Insights into the Interplay of Alpha-Synuclein and Sphingolipid Signaling in Parkinson’s Disease. Joanna A. Motyl, et al. Int J Mol Sci. 2021 Jun;22(12):6277. PMC8230587, F3

ASN toxicity on S1P metabolism and action. Orange arrows terminating with → (activation), or ┴ (inhibition/deterioration) mark alpha-synuclein (ASN) toxic effects. This includes promotion in palmitate uptake [], which may increase ceramide synthesis (bright blue), inhibition of sphingosine kinase 1 (SphK1) [,,] (regular blue), as well as expulsion of sphingosine-1-phosphate (S1P) receptor (S1P1) from lipids rafts, and suppression of inhibitory G (Gi) protein [,] (navy blue). ASN acts in opposition with S1P in an intracellular and receptor-dependent effect on mitochondrial homeostasis (bright green), including inhibition/up-regulation of peroxisome proliferator-activated receptor gamma-coactivator 1-alpha (PGC-1α) [,]. S1P may also regulate assembly of complex IV of respiratory chain by interaction with mitochondrial protein prohibitin 2 (PHB2) []. Pathogenic ASN and S1P inhibit and activate, respectively, the Akt kinase (serine/threonine protein kinase B)/brain-derived neurotrophic factor (BDNF) signaling pathway [,,,] (regular green). S1P inhibits histone deacetylase 1 and 2 (HDAC1 and HDAC2), thus enhancing histone acetylation [], while ASN hinders access of histone acetyltransferases (HATs) by interacting with histone H3 [] (dark green). Remaining abbreviations: CoA—coenzyme A; SPT—serine palmitoyl transferase; CER—ceramide; SPH—sphingosine; CERS—ceramide synthase; SPP—S1P phosphatase; S1P1–5—sphingosine-1-phosphate receptors. Please note that sphingosine kinase was abbreviated Sphk1, which is an isoform down-regulated by ASN. However, S1P acting intracellularly on PHB2 and HDACs is synthesized by Sphk2 isoform [].

Possible Homo sapiens genes, matched automatically to the figure's text: HDAC1, HDAC2, BDNF, SPHK1, PHB2
Possible Mus musculus genes, matched automatically to the figure's text: Spt, H3, Hdac1, Hdac2, Bdnf, Sphk1, Phb2
